Ortholog: scyllo-inositol 2-dehydrogenase (NADP+)
KEGG ortholog K16044
Symbol: iolW
EC: 1.1.1.371

Reactions catalysed:
  scyllo-Inositol + NADP+ <=> 2,4,6/3,5-Pentahydroxycyclohexanone + NADPH + H+ (R09954)

Pathways:
  Inositol phosphate metabolism (map00562)
  Metabolic pathways (map01100)
  Microbial metabolism in diverse environments (map01120)

Functional classification:
  Enzymes > 1. Oxidoreductases > 1.1  Acting on the CH-OH group of donors > 1.1.1  With NAD+ or NADP+ as acceptor > 1.1.1.371  scyllo-inositol 2-dehydrogenase (NADP+)

Genes in model organisms:
  Bacillus subtilis subsp. subtilis 168: yvaA

Cross-references:
  COG: COG0673
  GO: 0102497

References:
  Morinaga T et al. Identification of two scyllo-inositol dehydrogenases in Bacillus subtilis. Microbiology 156:1538-46 (2010) doi:10.1099/mic.0.037499-0
